Pseudomonas aeruginosa PA14 (BioModels MODEL2205090001): Valine, leucine and isoleucine biosynthesis
Organism: Pseudomonas aeruginosa UCBPP-PA14
15 reactions and 19 genes.
The model assigns no subsystems; reactions are grouped by the KEGG pathway of their KEGG reaction, so a group may be only a fragment of its pathway.

- H+ + 2 Pyruvate → (S)-2-Acetolactate + CO2 in the cytosol. Acetolactate synthase (EC 2.2.1.6), encoded by PA14_09820 or PA14_38200 or (PA14_62150 and PA14_62160).
- (R)-2,3-Dihydroxy-3-methylbutanoate → 3-Methyl-2-oxobutanoate + H2O in the cytosol. Dihydroxy-acid dehydratase (2,3-dihydroxy-3-methylbutanoate) (EC 4.2.1.9), encoded by PA14_04630.
- 3-Methyl-2-oxobutanoate + Acetyl-CoA + H2O → 3-Carboxy-3-hydroxy-4-methylpentanoate + CoA + H+ in the cytosol. 2-isopropylmalate synthase (EC 2.3.3.13), encoded by PA14_15030 or PA14_48570.
- 2-Isopropylmaleate + H2O ⇌ 3-Carboxy-3-hydroxy-4-methylpentanoate in the cytosol. 2-isopropylmalate hydratase (EC 4.2.1.33, 4.2.1.35), encoded by PA14_23750 and PA14_23760.
- 2-Oxoglutarate + L-Valine ⇌ 3-Methyl-2-oxobutanoate + L-Glutamate in the cytosol. Valine transaminase (EC 2.6.1.6, 2.6.1.42), encoded by PA14_66260.
- 2-Oxoglutarate + L-Isoleucine ⇌ (S)-3-Methyl-2-oxopentanoate + L-Glutamate in the cytosol. Isoleucine transaminase (EC 2.6.1.42), encoded by PA14_66260.
- 4-Methyl-2-oxopentanoate + L-Glutamate → 2-Oxoglutarate + L-Leucine in the cytosol. Leucine transaminase (irreversible) (EC 2.6.1.67, 2.6.1.42, 2.6.1.6), encoded by PA14_66260.
- (R)-2,3-Dihydroxy-3-methylpentanoate → (S)-3-Methyl-2-oxopentanoate + H2O in the cytosol. Dihydroxy-acid dehydratase (2,3-dihydroxy-3-methylpentanoate) (EC 4.2.1.9, 4.2.1.96), encoded by PA14_04630.
- 3-Carboxy-2-hydroxy-4-methylpentanoate + NAD+ → 3-Carboxy-4-methyl-2-oxopentanoate + H+ + NADH in the cytosol. 3-isopropylmalate dehydrogenase (EC 1.1.1.85), encoded by PA14_23790.
- 3-Carboxy-4-methyl-2-oxopentanoate + H+ → 4-Methyl-2-oxopentanoate + CO2 in the cytosol. 2-Oxo-4-methyl-3-carboxypentanoate decarboxylation (EC 1.1.1.85), encoded by PA_s0001.
- 3-Carboxy-2-hydroxy-4-methylpentanoate ⇌ 2-Isopropylmaleate + H2O in the cytosol. 3-isopropylmalate dehydratase (EC 4.2.1.33, 4.2.1.35), encoded by PA14_23750 and PA14_23760.
- L-Threonine → 2-Oxobutanoate + Ammonium in the cytosol. L-threonine deaminase (EC 4.3.1.19), encoded by PA14_04320 or PA14_29410 or PA14_47100 or PA14_53260.
- 2-Oxobutanoate + H+ + Pyruvate → (S)-2-Aceto-2-hydroxybutanoate + CO2 in the cytosol. 2-aceto-2-hydroxybutanoate synthase (EC 2.2.1.6), encoded by PA14_09820 or PA14_38200 or (PA14_62150 and PA14_62160).
- 4 H+ + Pyruvate + Thiamine diphosphate → CO2 + Hydroxy ethyl Thiamin diphosphate in the cytosol. Acetolactate synthase (EC 2.2.1.6, 1.2.4.1), encoded by (PA14_19910 and PA14_19900) or PA14_66290.
- Hydroxy ethyl Thiamin diphosphate + Lipoamide → S-Acetyldihydrolipoamide + Thiamine diphosphate + 3 H+ in the cytosol. 2-alpha-Hydroxyethylthiamine diphosphate lipoamide (EC 2.2.1.6, 1.2.4.1), encoded by (PA14_19910 and PA14_19900) or PA14_66290.